# yybP-ykoY regulon

Organism: Clostridium bartlettii DSM 16795
Source: RegPrecise 3
Regulator type: RNA regulatory element
Size: 2 genes in 2 operons
Method: comparative genomics reconstruction; positions are relative to the first gene's start codon

Regulated operons:
- atcL. Element: TTTCCCTCGAAGGGG... at -171 (score 70.5). Genes: atcL (CLOBAR_01021): Calcium-transporting ATPase (EC 3.6.3.8).
- COG1971. Element: AATAACTCCTATGAG... at -93 (score 66.2). Genes: COG1971 (CLOBAR_01351): Putative membrane protein, COG1971.

Regulator family: RF00080
Regulog: yybP-ykoY - Clostridiaceae
